Pathway figure: A model (steps 1-4) for copper homeostasis in Schizosaccharomyces pombe (Schiz
Paper: Simon Labbé’s work on iron and copper homeostasis. Simon Labbé. World J Biol Chem. 2010 May 26;1(5):196-200. PMC3083951, F3
Automatic matches of the figure's words to Homo sapiens gene names (unchecked): COX17, COX11, SCO1

Caption: A model (steps 1-4) for copper homeostasis in Schizosaccharomyces pombe (Schiz. pombe). Step 1: Copper is reduced from Cu2+ to Cu+ by a putative cell surface reductase. Following reduction, copper is transported across the plasma membrane by a heteroprotein complex formed by the Ctr4 and Ctr5 proteins; Step 2: Three copper chaperones, namely, Atx1, Pccs and Cox17, deliver copper to specific intracellular localizations. Atx1 shuttles copper from the cytosol to post-Golgi vesicles by docking specifically with the Ccc2 copper-transporting P-type ATPase. Once loaded, Ccc2 pumps copper into the lumen of the Golgi, which provides copper to the ferroxidase Fio1 as part of its maturation (with Fip1). Atx1 can function as a copper chaperone for a molecule other than Ccc2, which participates in the delivery of copper to Cao1. In the mitochondria, copper delivered by Cox17 is incorporated into cytochrome c oxidase, with the aid of Sco1 and Cox11. Pccs delivers copper to SOD1 in the cytosol; Step 3: When the pool of cytoplasmic copper is insufficient, Ctr6 is involved in copper efflux from the vacuole, which provides copper to cytosolic copper-dependent enzymes. Step 4: In response to copper deficiency, Cuf1 is localized in the nucleus where it activates the transport of copper by upregulating expression of the ctr4+, ctr5+ and ctr6+ genes. Conversely, in cells that undergo a shift from low to sufficient copper concentrations, Cuf1 translocates from the nucleus to the cytoplasm. The functional link between copper transport and iron uptake is explained by the observation that the Fip1 iron permease must couple with Fio1, which is a copper-dependent enzyme, to move through the secretory pathway and assemble as a functional iron-transport complex at the plasma membrane. Therefore, the inability to deliver copper to the interior of the cell, or to traffic copper appropriately to the lumen of the secretory compartment where it binds to Fio1, which leads to an iron-starvation defect.
